L-histidine biosynthesis in Burkholderia cenocepacia (strain HI2424)

Class: Amino-acid biosynthesis

Sub-pathway: L-histidine from 5-phospho-alpha-D-ribose 1-diphosphate
Step 1 of 9: ATP phosphoribosyltransferase, gene hisG (Bcen2424_0424), UniProt A0K3V1, EC 2.4.2.17
  1-(5-phospho-beta-D-ribosyl)-ATP + diphosphate = 5-phospho-alpha-D-ribose 1-diphosphate + ATP [RHEA:18473]
  Location: Cytoplasm
  Evidence for the pathway: by sequence model
Step 1 of 9: ATP phosphoribosyltransferase regulatory subunit, gene hisZ (Bcen2424_1802), UniProt A0K7S6
  Location: Cytoplasm
  Function: Required for the first step of histidine biosynthesis. May allow the feedback regulation of ATP phosphoribosyltransferase activity by histidine.
  Evidence for the pathway: by sequence model
Step 2 of 9: Phosphoribosyl-ATP pyrophosphatase, gene hisE (Bcen2424_0433), UniProt A0K3W0, EC 3.6.1.31
  1-(5-phospho-beta-D-ribosyl)-ATP + H2O = 1-(5-phospho-beta-D-ribosyl)-5'-AMP + diphosphate + H(+) [RHEA:22828]
  Location: Cytoplasm
  Evidence for the pathway: by sequence model
Step 3 of 9: Phosphoribosyl-AMP cyclohydrolase, gene hisI (Bcen2424_0432), UniProt A0K3V9, EC 3.5.4.19
  1-(5-phospho-beta-D-ribosyl)-5'-AMP + H2O = 1-(5-phospho-beta-D-ribosyl)-5-[(5-phospho-beta-D-ribosylamino)methylideneamino]imidazole-4-carboxamide [RHEA:20049]
  Cofactors: Mg(2+), Zn(2+)
  Location: Cytoplasm
  Function: Catalyzes the hydrolysis of the adenine ring of phosphoribosyl-AMP.
  Evidence for the pathway: by sequence model
Step 4 of 9: 1-(5-phosphoribosyl)-5-[(5-phosphoribosylamino)methylideneamino] imidazole-4-carboxamide isomerase, gene hisA (Bcen2424_0430), UniProt A0K3V7, EC 5.3.1.16
  1-(5-phospho-beta-D-ribosyl)-5-[(5-phospho-beta-D-ribosylamino)methylideneamino]imidazole-4-carboxamide = 5-[(5-phospho-1-deoxy-D-ribulos-1-ylimino)methylamino]-1-(5-phospho-beta-D-ribosyl)imidazole-4-carboxamide [RHEA:15469]
  Location: Cytoplasm
  Evidence for the pathway: by sequence model
Step 5 of 9: Imidazole glycerol phosphate synthase subunit HisF, gene hisF (Bcen2424_0431), UniProt A0K3V8, EC 4.3.2.10
  5-[(5-phospho-1-deoxy-D-ribulos-1-ylimino)methylamino]-1-(5-phospho-beta-D-ribosyl)imidazole-4-carboxamide + L-glutamine = D-erythro-1-(imidazol-4-yl)glycerol 3-phosphate + 5-amino-1-(5-phospho-beta-D-ribosyl)imidazole-4-carboxamide + L-glutamate + H(+) [RHEA:24793]
  Location: Cytoplasm
  Function: IGPS catalyzes the conversion of PRFAR and glutamine to IGP, AICAR and glutamate. The HisF subunit catalyzes the cyclization activity that produces IGP and AICAR from PRFAR using the ammonia provided by the HisH subunit.
  Evidence for the pathway: by sequence model
Step 6 of 9: Imidazoleglycerol-phosphate dehydratase, gene hisB (Bcen2424_0427), UniProt A0K3V4, EC 4.2.1.19
  D-erythro-1-(imidazol-4-yl)glycerol 3-phosphate = 3-(imidazol-4-yl)-2-oxopropyl phosphate + H2O [RHEA:11040]
  Location: Cytoplasm
  Evidence for the pathway: by sequence model
